Pathway figure: Ferroptosis in Acute Respiratory Distress Syndrome
Paper: The Role of Ferroptosis in Acute Respiratory Distress Syndrome. Mengdi Qu, et al. Front Med (Lausanne). 2021;8:651552. PMC8137978, F1
Candidate Homo sapiens genes, from OCR of the figure and alias matching: GPX4, GLS2, SLC3A2, SLC7A11
Candidate Mus musculus genes, from OCR of the figure and alias matching: Gpx4, Gls2, Slc3a2, Slc7a11

Caption: Main mechanisms of ferroptosis. The Fenton reaction, LOX and PUFAs facilitate the generation of lipid ROS. Cysteine can be generated from the uptake of cystine via system Xc- or the transsulfuration pathway. Amino acid metabolism and NAD(P)H, suppresses the synthesis of GSH and CoQ10, thus inhibiting the reduction in lipid ROS. The accumulation of lipid ROS leads to ferroptosis. Therefore, iron homeostasis, lipid peroxidation and amino acid metabolism are the main regulators of ferroptosis. System Xc-, cystine/glutamate transporter; GLS, glutaminase; GSH, glutathione; GPX4, glutathione peroxidase 4; LOX, lipoxygenase; FSP1, ferroptosis suppressor protein 1; CoQ10, coenzyme Q10.
